mTOR enhances glucose uptake and glycolysis in CD4+ T cells by increasing GLUT1 expression and regulating the IRS1/PI3K/AKT pathway
Mechanisms of T-cell metabolic reprogramming in the microenvironment of acute myeloid leukemia and its therapeutic potential (Review). Yanhong Luo, et al. Oncol Lett. 2025 Oct;30(4). PMC12319392, F3

mTOR enhances glucose uptake and glycolysis in CD4+ T cells by increasing GLUT1 expression and regulating the IRS1/PI3K/AKT pathway. This promotes glycogen synthesis, T cell proliferation and activation, favoring Th1/Th17 differentiation whilst reducing Treg generation. Inhibition of mTOR impairs glycolysis and CD4+ T cell activation. GLUT1, glucose transporter 1; IRS1, insulin receptor substrate 1; Treg, regulatory T cell; AMPK, AMP-activated protein kinase; Th, Helper T cell

Candidate Homo sapiens genes, from OCR of the figure and alias matching: MTOR, IRS1, CD4
Candidate Mus musculus genes, from OCR of the figure and alias matching: Mtor, Irs1, Cd4
